# ngfr ntr trk
Organism: Homo sapiens
Source: HPMR, functional category of intercellular communication
Parent category: receptor

Members (4):
NTRK1, NTRK2, NTRK3, TFG